Curated model of A. baumannii AYE (BioModels MODEL2406250007): Fatty acid biosynthesis     (pentadecenoic acid; c15:1)
Organism: Acinetobacter baumannii AYE
1 reaction and 8 genes.

1. PENEACP
   6 Malonyl-[acyl-carrier protein] + 11 NADPH + Propanoyl-ACP => 6 Acyl carrier protein + 6 CO2 + 11 NADP+ + Pentadecenoyl-ACP  (cytosol)
   Genes: ABAYE_RS07935 or ABAYE_RS08850 or ABAYE_RS11380 or (ABAYE_RS14915 and ABAYE_RS16180 and ABAYE_RS14690 and ABAYE_RS12850 and ABAYE_RS08270)

Genes: ABAYE_RS07935, ABAYE_RS08850, ABAYE_RS11380, ABAYE_RS14915, ABAYE_RS16180, ABAYE_RS14690, ABAYE_RS12850, ABAYE_RS08270